Regulation of sarcomere organization enabled by neb and nrap Drer
GO-CAM causal activity model. Organism: Danio rerio.
Gene products: neb, nrap

Activities:
1. activity of neb [PMID 36661122]
   is causally upstream of or within regulation of sarcomere organization [PMID 36661122]

2. activity of nrap [PMID 36661122]
   is causally upstream of or within regulation of sarcomere organization [PMID 36661122]
Other statements:
- molecular_function
- neb
- nrap
- regulation of sarcomere organization